Arenaine
KEGG compound C09912

Properties:
* Formula: C11H17N3O
* Exact mass: 207.1372
* Mol weight: 207.27

Cross-references:
* CAS: 35471-10-4
* PubChem: 12098
* KNApSAcK: C00001962
* NIKKAJI: J17.930B
